Candidate Homo sapiens genes, from OCR of the figure and alias matching: THRB, PARP1, MTOR, RXRA, THRA, CCND1, AKT3, NOTCH1, SREBF2, MDM2, CASP9, TP53, SCD

Caption: Screening process and risk classification of obesogenic chemicals based on AON frameworks incorporating GPER/PARP1/TRβ-mediated toxicity pathways from AOP-Wiki. THRB: Thyroid hormone receptor beta; RXRA: Retinoid X receptor alpha; PI3K: Phosphoinositide 3-kinase; THRA: Thyroid hormone receptor alpha; CCND1: Cyclin d1; NOTCH1: Notch receptor 1; MDM2: MDM2 proto-oncogene; CASP9: Cysteine-aspartic acid protease 9; TP53: Tumor protein p53; PARP1: Poly­(ADP-ribose) polymerase 1; MMP damage: Mitochondrial membrane potential damage; ROS: Reactive oxygen species; GPER: G protein-coupled estrogen receptor 1; MTOR: Mechanistic target of rapamycin; S6K2: Ribosomal protein S6 kinase beta-2; PPARα: Peroxisome proliferator-activated receptor alpha; SREBF2: Sterol regulatory element binding transcription factor 2; SOD: Superoxide dismutase
Paper: Machine Learning
Models for High-Throughput Screening
of Obesogens Based on Pathway Network. Xiaoqing Wang, et al. Environ Health (Wash). 2025 Sep 15;4(1). PMC12813700, F1
Pathway figure: Screening process and risk classification of obesogenic chemicals based on AON frameworks incorporating GPER/PARP1/TRBeta-mediated toxicity pathways from AOP-Wiki
